isoamyl acetate esterase
KEGG ortholog K23978
Symbol: IAH1
EC: 3.1.1.112

## Functional classification
KEGG Orthology (KO) > Not Included in Pathway or Brite > Unclassified: metabolism > Enzymes with EC numbers
Enzymes > 3. Hydrolases > 3.1  Acting on ester bonds > 3.1.1  Carboxylic-ester hydrolases > 3.1.1.112  isoamyl acetate esterase

## Genes in model organisms
Homo sapiens (human): IAH1
Mus musculus (house mouse): Iah1
Saccharomyces cerevisiae (budding yeast): IAH1
Arabidopsis thaliana (thale cress): AT2G38180, AT3G11210, AT5G45920, AT5G62930
Rattus norvegicus (rat): Iah1
Danio rerio (zebrafish): iah1
Schizosaccharomyces pombe (fission yeast): iah1
Oryza sativa japonica (Japanese rice): 4325253, 4348894, 4351232

## Cross-references
COG: COG2755

## References
Fukuda K et al. Purification and characterization of isoamyl acetate-hydrolyzing esterase encoded by the IAH1 gene of Saccharomyces cerevisiae from a recombinant Escherichia coli. Appl Microbiol Biotechnol 53:596-600 (2000) doi:10.1007/s002530051662
